Reaction: dTDP (MNXM152) + H(+) (MNXM1) + rhodomycin D (MNXM7743) = epsilon-rhodomycinone (MNXM6478) + dTDP-beta-L-daunosamine (MNXM7336)
Mass and charge balanced.
Compounds:
- dTDP (MNXM152; chebi:58369), C10H13N2O11P2, charge -3, SMILES CC1=CN([C@H]2C[C@H](O)[C@@H](COP(=O)([O-])OP(=O)([O-])[O-])O2)C(=O)NC1=O
- H(+) (MNXM1; mnx:PROTON), H, charge 1, SMILES [H+]
- rhodomycin D (MNXM7743; chebi:77073), C28H32NO11, charge 1, SMILES CC[C@@]1(O)C[C@H](O[C@H]2C[C@H]([NH3+])[C@H](O)[C@H](C)O2)C2=C(C(O)=C3C(=O)C4=CC=CC(O)=C4C(=O)C3=C2O)[C@H]1C(=O)OC
- epsilon-rhodomycinone (MNXM6478; chebi:75291), C22H20O9, charge 0, SMILES CC[C@@]1(O)C[C@H](O)C2=C(C(O)=C3C(=O)C4=C(C(=O)C3=C2O)C(O)=CC=C4)[C@H]1C(=O)OC
- dTDP-beta-L-daunosamine (MNXM7336; chebi:85417), C16H26N3O13P2, charge -1, SMILES CC1=CN([C@H]2C[C@H](O)[C@@H](COP(=O)([O-])OP(=O)([O-])O[C@@H]3C[C@H]([NH3+])[C@H](O)[C@H](C)O3)O2)C(=O)NC1=O

The same reaction in each source database:
- KEGG: epsilon-Rhodomycinone + dTDP-beta-L-daunosamine <=> Rhodomycin D + dTDP
- MetaCyc: epsilon-rhodomycinone + dTDP-L-daunosamine => rhodomycinone D + dTDP + H+
- Rhea: dTDP-beta-L-daunosamine + epsilon-rhodomycinone = rhodomycin D + dTDP + H(+)
- ModelSEED: epsilon-Rhodomycinone + dTDP-beta-L-daunosamine = dTDP + Rhodomycin D

Names: dTDP-beta-L-daunosamine:epsilon-rhodomycinone beta-L-daunosaminyltransferase; R06684
EC numbers: 2.4.1; 2.4.1.-
Source identifiers: KEGG R06684, MetaCyc RXN-14825, Rhea 45760, ModelSEED rxn04516
MetaNetX MNXR110450
